10-Formyl-THF-L-glutamate (cpd03524) in ModelSEED biochemistry

formula C25H27N8O10, charge -3, mass 599.0; SMILES Nc1nc2c(c(=O)[nH]1)N[C@@H](CN(C=O)c1ccc(C(=O)N[C@@H](CCC(=O)N[C@@H](CCC(=O)[O-])C(=O)[O-])C(=O)[O-])cc1)CN2; InChIKey BHBZPCBOCZGPTF-KBMXLJTQSA-K

Synonyms: (6R)-10-Formyltetrahydropteroyldiglutamate; (6R)-10-HCO-H4PteGlu2; 10-Formyltetrahydrofolyl L-glutamate; 10-formyl-H4PteGlu2; 10-formyl-THF di-L-glutamate; 10-formyl-tetrahydrofolate di-L-glutamate; N10-formyl-H4PteGlu2; N10-formyl-H4F di-L-glutamate

KEGG C05928; MetaCyc CPD-17115; BiGG 10fthfglu__L

Formed in:
- ATP + L-Glutamate + 10-Formyltetrahydrofolate <=> ADP + Phosphate + H+ + 10-Formyl-THF-L-glutamate (rxn01210, EC 6.3.2.12, 6.3.2.17)
Consumed in:
- ATP + L-Glutamate + 10-Formyl-THF-L-glutamate <=> ADP + Phosphate + H+ + 10-Formyl-THF-polyglutamate (rxn06882, EC 6.3.2.17)